# CDK10 (cyclin dependent kinase 10)

Organism: Homo sapiens
Source: PhosphoSitePlus regulatory sites

Modified sites with a known effect (1):
- T133 phosphorylation: SLLENMPtPFSEAQV | domain Pkinase | function: molecular association, regulation | protein binding: PIN1 (induced) | PMID 22158035

Protein type: Cell cycle regulation; EC 2.7.11.22; KINASE; Kinase, protein; Protein kinase, CMGC; Protein kinase, Ser/Thr (non-receptor)
UniProt: Q15131
